Text mining of the figure suggests these Drosophila melanogaster genes: Abd-B, a5, a6, crm, corto, Low, Ddc

Caption: One major role of the phenotypic plasticity of abdominal pigmentation is played by Abdominal-B (Abd-B). Abd-B represses ebony (e) and tyrosine hydroxylase (TH), not necessarily directly. The first role is stronger at low temperature and the second role is stronger at high temperature. This correlates with the increase in melanin production at low temperature and the decrease of all pigments at high temperature in the posterior abdomen. Abd-B is known to increase pigmentation in A5 and A6 by repressing bab []. Hsp90, BAB, and chromatin regulators, such as Corto and Cramped (CRM), are particularly limiting at intermediate and high temperature for the expression of TH. Thus, at high temperature they do not counteract as strongly as at low temperature the repression of TH by Abd-B. This reduces melanin production in the posterior abdomen. Colocalizations on polytene chromosomes suggest that they directly regulate TH. Some of them may also regulate together the expression of other enzymes, as suggested by the detection of BAB and CRM in the cytological region containing the locus of the ddc. Indeed, we showed that BAB represses ddc, at least indirectly. Furthermore, the detection of BAB in the cytological region containing ebony suggests that it might be also involved in its regulation. The pigment synthesis pathway represented here is a consensus pathway between the models proposed by several authors (see for details).
Paper: Phenotypic Plasticity in Drosophila Pigmentation Caused by Temperature Sensitivity of a Chromatin Regulator Network. Jean-Michel Gibert, et al. PLoS Genet. 2007 Feb;3(2):e30. PMC1797818, F8
Pathway figure: Phenotypic Plasticity in Drosophila Pigmentation Caused by Temperature Sensitivity of a Chromatin Regulator Network
